Formoterol Fumarate
Homo sapiens, Comparative Toxicogenomics Database, MeSH D000068759

Formoterol Fumarate results in decreased expression of protein:
- ACTA2 (PMID 21603974)
- BCL2 (PMID 14687023)
- RNASE3 (PMID 1443864)

Formoterol Fumarate results in decreased expression of mRNA:
- ACTA2 (PMID 21603974)
- BCL2 (PMID 14687023)

Formoterol Fumarate affects the expression of mRNA:
- ADRB2 (PMID 24705868)

Formoterol Fumarate results in increased activity of protein:
- ADRB2 (PMID 34601065)

Formoterol Fumarate results in increased phosphorylation of protein:
- ADRB2 (PMID 14722251)

Formoterol Fumarate results in decreased activity of protein:
- KCNH2 (PMID 28551711)

Interactions in context:
- ICI 118551 inhibits the reaction [Formoterol Fumarate results in decreased expression of ACTA2 protein] (PMID 21603974)
- Formoterol Fumarate binds to and results in increased activity of ADRB1 protein (PMID 14730417)
- [Formoterol Fumarate binds to and results in increased activity of ADRB1 protein] which results in increased abundance of Cyclic AMP (PMID 14730417)
- Formoterol Fumarate inhibits the reaction [cyanopindolol binds to ADRB1 protein] (PMID 14730417)
- Dactinomycin inhibits the reaction [Formoterol Fumarate affects the expression of ADRB2 mRNA] (PMID 24705868)
- Formoterol Fumarate binds to and results in increased activity of ADRB2 protein (PMID 16980553)
- [Formoterol Fumarate binds to and results in increased activity of ADRB2 protein] which results in increased abundance of Cyclic AMP (PMID 16980553)
- [Formoterol Fumarate binds to and results in increased activity of ADRB2 protein] which results in increased phosphorylation of and results in increased activity of MAPK1 protein (PMID 16980553)
- [Formoterol Fumarate binds to and results in increased activity of ADRB2 protein] which results in increased phosphorylation of and results in increased activity of MAPK3 protein (PMID 16980553)
- Formoterol Fumarate inhibits the reaction [cyanopindolol binds to ADRB2 protein] (PMID 14730417)
- Formoterol Fumarate promotes the reaction [Cycloheximide results in increased expression of ADRB2 mRNA] (PMID 24705868)
- ICI 118551 inhibits the reaction [Formoterol Fumarate affects the expression of ADRB2 mRNA] (PMID 24705868)
- Formoterol Fumarate binds to and results in increased activity of ADRB3 protein (PMID 14730417)
- [Formoterol Fumarate binds to and results in increased activity of ADRB3 protein] which results in increased abundance of Cyclic AMP (PMID 14730417)
- Formoterol Fumarate inhibits the reaction [cyanopindolol binds to ADRB3 protein] (PMID 14730417)
- [Beclomethasone co-treated with Formoterol Fumarate] results in decreased secretion of CCL5 protein (PMID 15679717)
- Formoterol Fumarate promotes the reaction [Beclomethasone inhibits the reaction [FGF2 protein results in decreased expression of CD44 protein]] (PMID 18076728)
- Formoterol Fumarate promotes the reaction [Beclomethasone inhibits the reaction [IL4 protein results in decreased expression of CD44 protein]] (PMID 18076728)
- [Beclomethasone co-treated with Formoterol Fumarate] results in decreased secretion of CSF2 protein (PMID 15679717)
- [Beclomethasone co-treated with Formoterol Fumarate] results in decreased secretion of CXCL8 protein (PMID 15679717)
- [Beclomethasone co-treated with Formoterol Fumarate] inhibits the reaction [FGF2 protein results in increased secretion of FN1 protein] (PMID 18076728)
- Formoterol Fumarate promotes the reaction [Beclomethasone inhibits the reaction [FGF2 protein results in decreased expression of THY1 protein]] (PMID 18076728)
- Formoterol Fumarate promotes the reaction [Beclomethasone results in decreased activity of FGF2 protein] (PMID 18076728)
- Formoterol Fumarate results in increased phosphorylation of and results in increased activity of MAPK1 protein (PMID 15603589)
- Formoterol Fumarate results in increased phosphorylation of and results in increased activity of MAPK3 protein (PMID 15603589)
- [Beclomethasone co-treated with Formoterol Fumarate] affects the localization of NR3C1 protein (PMID 15679717)
- Budesonide inhibits the reaction [SLC22A3 protein results in increased uptake of Formoterol Fumarate] (PMID 17920670)
- Corticosterone inhibits the reaction [SLC22A3 protein results in increased uptake of Formoterol Fumarate] (PMID 17920670)
- Fluticasone inhibits the reaction [SLC22A3 protein results in increased uptake of Formoterol Fumarate] (PMID 17920670)
- SLC22A3 protein results in increased susceptibility to [beclomethasone 17-monopropionate results in decreased transport of Formoterol Fumarate] (PMID 21914487)
- SLC22A3 protein results in increased susceptibility to [Budesonide results in decreased transport of Formoterol Fumarate] (PMID 21914487)
- SLC22A3 protein results in increased susceptibility to [desisobutyrylciclesonide results in decreased transport of Formoterol Fumarate] (PMID 21914487)
- SLC22A3 protein results in increased susceptibility to [Fluticasone results in decreased transport of Formoterol Fumarate] (PMID 21914487)
- SLC22A3 protein results in increased uptake of Formoterol Fumarate (PMID 17920670)

Effects on cell and tissue processes:
- Formoterol Fumarate results in increased cAMP biosynthetic process, in Lung, Cell Line (PMID 24705868)
- [Formoterol Fumarate results in increased activity of ADRB2 protein] which results in increased positive regulation of CREB transcription factor activity, in HEK293 Cells (PMID 34601065)
